MNXR165959: receptor protein serine/threonine kinase

Reaction: L-seryl-[receptor-protein] + ATP = O-phospho-L-seryl-[receptor-protein] + ADP
Not balanced or not checked.
EC numbers: 2.7.11.30 (receptor protein serine/threonine kinase)

The same reaction in each source database:
- Rhea 18673: L-seryl-[receptor-protein] + ATP = O-phospho-L-seryl-[receptor-protein] + ADP + H(+)
